a (2E)-but-2-enoyl-[acp domain within a fatty acid synthase] (cpd48685) in ModelSEED biochemistry

formula C18H30N3O9PR2S, charge 0; SMILES *[NH2+][C@@H](COP(=O)([O-])OCC(C)(C)[C@@H](O)C(=O)NCCC(=O)NCCSC(=O)/C=C/C)C(*)=O

MetaCyc Crotonyl-TYPE-I-FAS-ACPs

Formed in:
- a (3R)-3-hydroxybutanoyl-[acp domain within a fatty acid synthase] <=> H2O + a (2E)-but-2-enoyl-[acp domain within a fatty acid synthase] (rxn57739)
- NADP + a butanoyl-[acp domain within a fatty acid synthase] <=> NADPH + H+ + a (2E)-but-2-enoyl-[acp domain within a fatty acid synthase] (rxn58020)